Trisporate biosynthesis: steps and enzymes across species

Class: Pheromone biosynthesis. Curated in 1 organisms.

Members:
- 4-dihydromethyl-trisporate dehydrogenase (EC 1.1.1.-), 1 protein
